MNXR185078: reaction in the MetaNetX namespace

Reaction: neopikromycin (MNXM146298) + 2 Oxidized-ferredoxins (MNXM588581) + H2O (WATER) = 2 H(+) (MNXM1) + 2 Reduced-ferredoxins (MNXM681091) + O2 (MNXM735438) + narbomycin (MNXM739111)
Mass and charge balanced.
Compounds:
- neopikromycin (MNXM146298; chebi:77350), C28H48NO8, charge 1, SMILES C[C@H]1C(=O)O[C@H]([C@@H](C)O)[C@H](C)/C=C/C(=O)[C@H](C)C[C@H](C)[C@H](O[C@@H]2O[C@H](C)C[C@H]([NH+](C)C)[C@H]2O)[C@@H](C)C1=O
- Oxidized-ferredoxins (MNXM588581; seedM:cpd27757), Fe2S2*8, charge 6, SMILES [*][*][Fe+3]1([*][*])S[Fe+3]([*][*])([*][*])S1
- H2O (WATER; mnx:WATER), H2O, charge 0, SMILES [H]O[H]
- H(+) (MNXM1; mnx:PROTON), H, charge 1, SMILES [H+]
- Reduced-ferredoxins (MNXM681091; seedM:cpd28082), Fe2S2*8, charge 5, SMILES [*][*][Fe+2]1([*][*])S[Fe+3]([*][*])([*][*])S1
- O2 (MNXM735438; chebi:15379), O2, charge 0, SMILES O=O
- narbomycin (MNXM739111; chebi:76801), C28H48NO7, charge 1, SMILES CC[C@H]1OC(=O)[C@H](C)C(=O)[C@H](C)[C@@H](O[C@@H]2O[C@H](C)C[C@H]([NH+](C)C)[C@H]2O)[C@@H](C)C[C@@H](C)C(=O)/C=C/[C@H]1C

The same reaction in each source database:
- ModelSEED rxn43311: O2 + 2 H+ + Narbomycin + 2 Reduced-ferredoxins = H2O + 2 Oxidized-ferredoxins + Neopikromycin
